# FMO
Organism: Homo sapiens
Source: UniProt family, family

Members (6):
1. FMO1, FMO2, FMO3, FMO4, FMO5, FMO6P